A drug

## Properties
Formula: C34H32N4O4. 2Na
Exact mass: 606.2219
Mol weight: 606.62

## Efficacy
Liver function improving agent

Name of this drug: Protoporphyrin disodium (JAN)
KEGG drug D02265
Also called: Prolmon (TN)

## Cross-references
CAS: 50865-01-5
PubChem: 7849324
LigandBox: D02265
NIKKAJI: J83.641I
